One subsystem of Curated model of A. baumannii ATCC 19606 (BioModels MODEL2406250008), a genome-scale metabolic model of Acinetobacter baumannii ATCC 19606 = CIP 70.34 = JCM 6841: 1 reaction and 2 genes.

- External Sulfate [extracellular] + ATP [cytoplasm] => Sulfate [cytoplasm] + ADP [cytoplasm] + Orthophosphate [cytoplasm]. Sulfate ABC transporter, encoded by PROKKA_02035 and PROKKA_02036.

Genes: PROKKA_02035, PROKKA_02036

Subsystem: SLF transport